# enediyne polyketide synthase
KEGG ortholog K15314
Symbol: sgcE, mdpE, ncsE, kedE, calE8, pksE

[Reactions catalysed]
8 Malonyl-CoA + 7 NADPH + 7 H+ + Acyl-carrier protein <=> 3-Hydroxyhexadeca-4,6,8,10,12,14-hexaenoyl-[acp] + 8 CoA + 8 CO2 + 6 H2O + 7 NADP+ (R11435)

[Pathways]
Biosynthesis of enediyne antibiotics (map01059)
Metabolic pathways (map01100)
Biosynthesis of secondary metabolites (map01110)

[Modules]
9-membered enediyne core biosynthesis, malonyl-CoA => 3-hydroxyhexadeca-4,6,8,10,12,14-hexaenoyl-ACP => 9-membered enediyne core (M00824)
10-membered enediyne core biosynthesis, malonyl-CoA => 3-hydroxyhexadeca-4,6,8,10,12,14-hexaenoyl-ACP => 10-membered enediyne core (M00825)

[Functional classification]
KEGG Orthology (KO) > Brite Hierarchies > Protein families: metabolism > Polyketide biosynthesis proteins
Polyketide biosynthesis proteins > Polyketide synthase (PKS) > Iterative type I PKS > Bacterial type

[Cross-references]
COG: COG0331 COG3321 COG1028

[References]
Horsman GP et al. Polyketide synthase chemistry does not direct biosynthetic divergence between 9- and 10-membered enediynes. Proc Natl Acad Sci U S A 107:11331-5 (2010) doi:10.1073/pnas.1003442107
Horsman GP et al. Iterative type I polyketide synthases for enediyne core biosynthesis. Methods Enzymol 459:97-112 (2009) doi:10.1016/S0076-6879(09)04605-9
Liu W et al. Biosynthesis of the enediyne antitumor antibiotic C-1027. Science 297:1170-3 (2002) PMID:12183628 [sgcE]
Van Lanen SG et al. Characterization of the maduropeptin biosynthetic gene cluster from Actinomadura madurae ATCC 39144 supporting a unifying paradigm for enediyne biosynthesis. J Am Chem Soc 129:13082-94 (2007) PMID:17918933 [mdpE]
Liu W et al. The neocarzinostatin biosynthetic gene cluster from Streptomyces carzinostaticus ATCC 15944 involving two iterative type I polyketide synthases. Chem Biol 12:293-302 (2005) PMID:15797213 [ncsE]
Lohman JR et al. Cloning and sequencing of the kedarcidin biosynthetic gene cluster from Streptoalloteichus sp. ATCC 53650 revealing new insights into biosynthesis of the enediyne family of antitumor antibiotics. Mol Biosyst 9:478-91 (2013) PMID:23360970 [kedE]
Ahlert J et al. The calicheamicin gene cluster and its iterative type I enediyne PKS. Science 297:1173-6 (2002) PMID:12183629 [calE8]
